amorolfine
Type: synthetic organic, approved drug

Targets:
Nav1.7 [SCN9A] (channel blocker; pIC50 4.0; human; PMID 40090585)
Nav1.7 [SCN9A] (channel blocker; pIC50 5.2; human; PMID 40090585)